GPR180 (Homo sapiens): relations recorded in Comparative Toxicogenomics Database
Pathway Commons computed the links between genes from records about chemicals. Many just mean that two genes share a chemical or a treatment in the cited papers.

GPR180 has its expression controlled by NOG [PMID 27188386]; PIK3CA [PMID 20453058].
GPR180 is affected by (-)-demecolcine [PMID 23649840]; (-)-epigallocatechin 3-gallate [PMID 22079256]; Arsenic [PMID 25304211]; CGP 52608 [PMID 28238834]; N(alpha)-methyl-L-tryptophan [PMID 31054353]; Vincristine [PMID 23649840]; aflatoxin B1 [PMID 27153756]; aflatoxin M1 [PMID 30928695]; aristolochic acid A [PMID 33212167]; benzo[a]pyrene [PMID 20064835, 27901495]; butanal [PMID 26079696]; dorsomorphin [PMID 27188386]; doxorubicin [PMID 29803840]; ethyl methanesulfonate [PMID 23649840]; formaldehyde [PMID 23649840]; methylmercury chloride [PMID 28001369]; perfluorooctane-1-sulfonic acid [PMID 27153767]; phenylmercury acetate [PMID 26272509, 27188386]; potassium chromate [PMID 22079256]; sunitinib [PMID 31533062]; temozolomide [PMID 31758290]; valproic acid [PMID 28001369]; vorinostat [PMID 27188386].
GPR180 is in a complex with RORA.